Therapeutic Wound Healing Targets of miR-21Schematic diagram of miR-21 targets TIMP3 and PTEN
MicroRNA as Therapeutic Targets for Chronic Wound Healing. Eoghan J. Mulholland, et al. Mol Ther Nucleic Acids. 2017 Sep 15;8:46-55. PMC5485763, Figure 2

Therapeutic Wound Healing Targets of miR-21Schematic diagram of miR-21 targets TIMP3 and PTEN. By inhibiting PTEN, miR-21 promotes the activation of many cell survival pathways. The Akt pathway functionality increases; thus, the mTOR pathway, for example, is heightened, which regulates protein synthesis, mitochondrial function, and glucose homeostasis. Nf-kB inhibits apoptosis and Akt inhibits BAD, which is a pro-apoptotic pathway.

Candidate Homo sapiens genes, from OCR of the figure and alias matching: TIMP3, KDR, PDCD4, CSK, PTEN, RAF1, MTOR, BAD
